MNXR168719: reaction in the MetaNetX namespace

Reaction: CTP + H(+) + 1-octadecanoyl-2-(9Z-octadecenoyl)-sn-glycero-3-phosphate = diphosphate + 1-octadecanoyl-2-(9Z-octadecenoyl)-sn-glycero-3-cytidine-5'-diphosphate
Mass and charge balanced.

The same reaction in each source database:
- Rhea 45664: 1-octadecanoyl-2-(9Z-octadecenoyl)-sn-glycero-3-phosphate + CTP + H(+) = 1-octadecanoyl-2-(9Z-octadecenoyl)-sn-glycero-3-cytidine-5'-diphosphate + diphosphate
